Pathway figure: Cell cycle control in Rb1ΔG/ΔG mutant cells
Paper: A Retinoblastoma Allele That Is Mutated at Its Common E2F Interaction Site Inhibits Cell Proliferation in Gene-Targeted Mice. Matthew J. Cecchini, et al. Mol Cell Biol. 2014 Jun;34(11):2029-2045. PMC4019062, F13

Caption: Model for cell cycle control in Rb1ΔG/ΔG mutant cells. (A) Cell cycle regulation by the RB pathway in normal cells. pRB restricts E2F transcription to prevent Cdk2 activation, negative feedback to pRB, and cell cycle advancement. (B) ΔG-pRB is responsive to p16 activation and, in the absence of regulation of E2F transcription factors, retains the ability to prevent cell cycle entry.
